Automatic matches of the figure's words to Homo sapiens gene names (unchecked): AGT, ACE2, ACE, DAP

Caption: Angiotensins in the RAS. (A) Schematic of the RAS pathway. In the vasoconstrictive arm, Ang I is cleaved from angiotensinogen (AGT) by renin. Ang II is produced from Ang I by ACE. Ang II acts as a vasoconstrictor while ACE-2 cleavage of AGT and in turn the eventual production of Ang (1-7) works to vasodilate and oppose the actions of Ang II. Ang=angiotensin; AP-A=aminopeptidase-A; AP-N=aminopeptidase-N; DAP=dipeptidyl aminopeptidase. Not all intermediary metabolites and enzymes are shown. (B) Schematic of angiotensins (including their amino acid composition) derived from the cleavage of the decapeptide Ang I at various amino acid positions. Adapted from [,].
Paper: Interactions between oestrogen and the renin angiotensin system - potential mechanisms for gender differences in Alzheimer’s disease. Thomas Simon O’Hagan, et al. Am J Neurodegener Dis. 2012;1(3):266-279. PMC3560469, Figure 2
Pathway figure: Angiotensins in the RAS
